abhydrolase domain-containing protein 16A
KEGG ortholog K25824
Symbol: ABHD16A
EC: 3.1.1.23, 3.1.-.-

[Reactions catalysed]
  1-Acylglycerol + H2O <=> Glycerol + Fatty acid (R01351)

[Pathways]
  Glycerolipid metabolism (map00561)
  Metabolic pathways (map01100)
  Biosynthesis of secondary metabolites (map01110)

[Modules]
  Acylglycerol degradation (M00098)

[Diseases]
  Hereditary spastic paraplegia (H00266)

[Functional classification]
  KEGG Orthology (KO) > Brite Hierarchies > Protein families: metabolism > Peptidases and inhibitors
  Enzymes > 3. Hydrolases > 3.1  Acting on ester bonds > 3.1.1  Carboxylic-ester hydrolases > 3.1.1.23  acylglycerol lipase
  Peptidases and inhibitors > Serine peptidases > Family S9: prolyl oligopeptidase family

[Genes in model organisms]
  Homo sapiens (human): ABHD16A
  Mus musculus (house mouse): Abhd16a
  Drosophila melanogaster (fruit fly): CG1309
  Caenorhabditis elegans (nematode): F37A4.1
  Rattus norvegicus (rat): Abhd16a
  Danio rerio (zebrafish): abhd16a

[Cross-references]
  GO: 0047372

[References]
  Savinainen JR et al. Biochemical and pharmacological characterization of the human lymphocyte antigen B-associated transcript 5 (BAT5/ABHD16A). PLoS One 9:e109869 (2014) doi:10.1371/journal.pone.0109869
